saccharopine dehydrogenase (NADP+, L-glutamate-forming)
EC 1.5.1.10
Class: Oxidoreductases > Acting on the CH-NH group of donors > With NAD+ or NADP+ as acceptor
Systematic name: N6-(L-1,3-dicarboxypropyl)-L-lysine:NADP+ oxidoreductase (L-glutamate-forming)
Also called: saccharopine (nicotinamide adenine dinucleotide phosphate, glutamate-forming) dehydrogenase; aminoadipic semialdehyde-glutamic reductase; aminoadipate semialdehyde-glutamate reductase; aminoadipic semialdehyde-glutamate reductase; epsilon-N-(L-glutaryl-2)-L-lysine:NAD+(P) oxidoreductase (L-2-aminoadipate-semialdehyde forming); saccharopine reductase; 6-N-(L-1,3-dicarboxypropyl)-L-lysine:NADP+ oxidoreductase (L-glutamate-forming)

[Reaction]
- N6-(L-1,3-dicarboxypropyl)-L-lysine + NADP+ + H2O = L-glutamate + (S)-2-amino-6-oxohexanoate + NADPH + H+

[Reactions in KEGG]
- N6-(L-1,3-Dicarboxypropyl)-L-lysine + NADP+ + H2O <=> L-Glutamate + L-2-Aminoadipate 6-semialdehyde + NADPH + H+ (R02315)

[Substrates]
- N6-(L-1,3-dicarboxypropyl)-L-lysine; NADP+; H2O

[Products]
- L-glutamate; (S)-2-amino-6-oxohexanoate; NADPH; H+

[Pathways]
- Lysine biosynthesis (map00300)
- Lysine degradation (map00310)
- Metabolic pathways (map01100)
- Biosynthesis of secondary metabolites (map01110)

[Orthologs]
- saccharopine dehydrogenase (NADP+, L-glutamate forming) (LYS9, K00293): budding yeast LYS9
- spermidine synthase / saccharopine dehydrogenase (NADP+, L-glutamate-forming) (SPE3-LYS9, K24034)

[History]
- EC 1.5.1.10 created 1972, modified 2011

[References]
- Jones EE and Broquist HP. Saccharopine, an intermediate of the aminoadipic acid pathway of lysine biosynthesis. 3. Aminoadipic semialdehyde-glutamate reductase. J Biol Chem 241:3430-4 (1966) PMID:4380448
